Pathway figure: FGF signaling specifies hematopoietic stem cells through its regulation of somitic Notch signaling
Paper: FGF signaling specifies hematopoietic stem cells through its regulation of somitic Notch signaling. Yoonsung Lee, et al. Nat Commun. 2014;5:5583-5583. PMC4271318, F8
Candidate Homo sapiens genes, from OCR of the figure and alias matching: FGFR4, WNT16, DLD
Candidate Mus musculus genes, from OCR of the figure and alias matching: Fgfr4, Wnt16, Dld

Caption: Cartoon depicts a dorsal view during mid-somitogenesis (14 – 17 hpf). FGF signaling specifies HSCs by relaying signals between Wnt16 and Dlc in the somite. Fgfr4 is the key receptor that mediates this Wnt16/Notch HSC specification pathway.
